MNXR135853: Lysophospholipase L1 (2-acylglycerophosphoethanolamine, n-C18:1) (periplasm)

Reaction: octadecenoate + sn-glycero-3-phosphoethanolamine = L-2-Lysophosphatidylethanolamine + H2O
Not balanced or not checked.
EC numbers: 3.1.1.5 (lysophospholipase)

The same reaction in each source database:
- ModelSEED rxn08809 (Lysophospholipase L1 (2-acylglycerophosphoethanolamine, n-C18:1) (periplasm); LPLIPAL1E181pp; Lysophospholipase L1 (2-acylglycerophosphoethanolamine, n-C18:1)): H2O + L-2-Lysophosphatidylethanolamine = H+ + Glycerophosphoethanolamine + octadecenoate
